RNA-binding proteins (RBPs) regulating the Hippo pathway
Mechanistic insights and clinical implications of RNA-binding proteins in prostate cancer. Sepide Javankiani, et al. Discov Oncol. 2026 Dec;17(NA). PMC13031696, F2

Schematic representation of RNA-binding proteins (RBPs) regulating the Hippo pathway. RBP MSI 2 binds to the transcripts of MST 1/2, SAV1, and LATS 1/2 and decreases their stability and stimulates their degradation. Also, this RBP binds to Mob1 transcripts and inhibits their translation. Thereby, MSI2 inhibits cell proliferation and survival in cancer cells by suppressing the Hippo pathway. RBP QKI5 inhibits TAZ expression by regulating the stability and splicing of TAZ transcripts. RBPs YTHDF1 and ALKBH5 promote YAP stability and translation, thereby stimulating the Hippo pathway. RBP RBFOX2 increases the expression of TEAD1 by regulating its splicing. Activated Hippo pathway causes the transcription of genes involved in tumor behaviors such as proliferation, invasion, apoptosis, etc

Text mining of the figure suggests these Homo sapiens genes: MST1, SAV1, LATS2, LATS1, YTHDF1, RBFOX2
